Dihydrocapsaicin Enhances Tumor Necrosis Factor-Alpha-Induced Apoptosis and G1 Cell Cycle Arrest in Human Cervical Cancer Cells Through TAK1-Mediated NFKB and EGFR Pathways
Dihydrocapsaicin Enhances Tumor Necrosis Factor-α-Induced Apoptosis and G1 Cell Cycle Arrest in Human Cervical Cancer Cells Through TAK1-Mediated NF-κB and EGFR Pathways. Chantana Boonyarat, et al. Int J Mol Sci. 2025 Jun;26(11). PMC12154347, F7

Mechanism of action of dihydrocapsaicin on TNF-α signaling pathways

Automatic matches of the figure's words to Homo sapiens gene names (unchecked): TNF, EGFR, CCND1
